Organism: Rattus norvegicus
Source: PhosphoSitePlus regulatory sites

Modified sites with a known effect (6):
- S159 phosphorylation: YMRSGLYsTFTIQSL | function: activity, inhibited | process: transcription, inhibited | protein binding: SRF (disrupted) | PMID 18088355
- T160 phosphorylation: MRSGLYStFTIQSLQ | function: activity, inhibited | process: transcription, inhibited | protein binding: SRF (disrupted) | PMID 18088355
- K229 sumoylation: PPEAPNQkSEELSLN | process: apoptosis, inhibited; transcription, inhibited | note: GADD45A expression; APP/PS1 rats | PMID 30849179
- K248 sumoylation: RPQPPEVkVEGPKEE | process: apoptosis, inhibited; transcription, inhibited | note: GADD45A expression; APP/PS1 rats | PMID 30849179
- K253 sumoylation: EVKVEGPkEELEVTE | process: apoptosis, inhibited; transcription, inhibited | note: GADD45A expression; APP/PS1 rats | PMID 30849179
- S382 phosphorylation: IHFWSTLsPIAPRSP | process: transcription, induced | PMID 21677150

Protein: Elk1 (ETS transcription factor ELK1)
Protein type: DNA-binding; Transcription factor
UniProt: A4GTP4
